iECO111_1330: Urea Cycle
Organism: Escherichia coli O111:H- str. 11128
1 reaction and 3 genes.

1. Urease (UREA), EC 3.5.1.5
   H2O + 2 H+ + Urea -> CO2 + 2 Ammonium  (cytosol)
   Genes: ureB and ECO111_1229 and ECO111_1227

Genes: ureB, ECO111_1229, ECO111_1227